SynGO synapse annotation of Shank3
Organism: Rattus norvegicus
Type: Gene Ontology causal activity model
Rationale: Fig. 3 Shank3 clusters are present in the PSD. Experimental description: Live-Cell Superresolution Imaging of the Postsynaptic Density is made in rat. Literal from M&M "Dissociated hippocampal neurons from embryonic day 18 rat were prepared as described in Frost et al. (2010b)". 24/5/2017 Pim - OE protein is of rat species.

Annotated activities:
1. activity of Shank3 [cell-based assay, over expression analysis, super-resolution microscopy: PMID 23719161]
   occurs in: postsynaptic density (part of glutamatergic synapse (part of hippocampal formation)) [PMID 23719161]

Gene products: Shank3